Type: synthetic organic

Targets:
1. CDC like kinase 1 [CLK1] (inhibitor, inhibition; pIC50 5.7; human; PMID 37506701)
2. CDC like kinase 2 [CLK2] (inhibitor, inhibition; pIC50 5.8; human; PMID 37506701)
3. CDC like kinase 4 [CLK4] (inhibitor, inhibition; pIC50 6.5; human; PMID 37506701)

Ligand: MW05